Host cell surface binding and internalization of CDT
Bacterial toxin modulation of the eukaryotic cell cycle: are all cytolethal distending toxins created equally?. Amandeep Gargi, et al. Front Cell Infect Microbiol. 2012;2:124. PMC3465861, Figure 3

Host cell surface binding and internalization of CDT. CDT binds to a cell surface determinant, and in some cases, is affected by perturbations in lipid rafts. Following internalization by clathrin-coated pits to the endosomes, CDT is trafficked in a retrograde fashion to the Golgi-apparatus, and the endoplasmic reticulum (ER). From the ER, CdtB localizes to the nucleus by a yet unconfirmed route directly, or through the cytoplasm. Experimental techniques used to identify the pathway employed by CDT to trafficking inside the cell, are represented next to the organelles involved.
